Pathway figure: Chloroformate Derivatization for Tracing the Fate of Amino Acids in Cells and Tissues by Multiple Stable Isotope Resolved Metabolomics (mSIRM)
Paper: Chloroformate Derivatization for Tracing the Fate of Amino Acids in Cells and Tissues by Multiple Stable Isotope Resolved Metabolomics (mSIRM). Ye Yang, et al. Anal Chim Acta. ;976:63-73. PMC5638134, F4a
Text mining of the figure suggests these Homo sapiens genes: PDHA1, DLD, PDHB, PDHA2, DLAT, PDHX

Caption: Panel A shows 13C incorporation from 13C6-Glc into various metabolites via the PDH (pyruvate dehydrogenase) pathway; panel B shows 13C incorporation from 13C6-Glc into metabolites via the PCB (pyruvate carboxylase) pathway. ●: 12C; ●: 13C; ●,● indicates 13C derived from PDH or PCB mediated Krebs cycle reactions, respectively; In panel A, the labeled patterns of the first and second (in brackets) turns of the PDH-initiated Krebs cycle are shown. In panel B, 13C3-pyruvate (Pyr) is carboxylated to form 13C3-oxaloacetate (OAA), leading to the formation of 13C3-Asp, -malate, -fumarate, and -succinate (patterns outside brackets); the labeled structures in brackets are derived from the reaction of 13C3-OAA with 13C2- or unlabeled acetyl CoA (AcCoA) to form other labeled Krebs cycle intermediates after one cycle turn. α-KG: α-ketoglutarate; not all expected labeled patterns of metabolites are shown [].
